Reaction: Metaproterenol <-> Metaproterenol (SABIO-RK)

Homo sapiens: enzyme, SLC22A1 (O15245). Source: Amino acids in transmembrane helix 1 confer major functional differences between human and mouse orthologs of the polyspecific membrane transporter OCT1 (PMID 35469921).
  - Metaproterenol => Metaproterenol
Mus musculus: enzyme, Slc22a1 (O08966). Source: Amino acids in transmembrane helix 1 confer major functional differences between human and mouse orthologs of the polyspecific membrane transporter OCT1 (PMID 35469921).
  - Metaproterenol => Metaproterenol